Text mining of the figure suggests these Homo sapiens genes: MLIP, MBTPS1

Caption: The sphingolipid metabolic pathway. Ceramide is the central metabolite generated in the sphingolipid metabolism by three distinct pathways. Ceramide de novo synthesis consists of Palmitoyl-CoA condensation with serine by the action of serine palmitoyl transferase, followed by a set of reduction and acetylation reactions to generate ceramide. Sphingomyelin (SM) catabolism generates ceramide through the action of sphingomyelinases. The salvage pathway involves N-acylation of fatty acids with a sphingosine backbone to produce ceramide by ceramide synthases. Ceramide can be further phosphorylated to ceramide-1-phosphate (C1P) by ceramide kinase, or converted into complex glycosphingolipids by glucosylceramide or galactosylceramide synthases. Ceramidase is responsible of catabolizing ceramide into sphingosine, which may be further metabolized by sphingosine kinases to generate sphingosine-1-phosphate (S1P).
Paper: Modulation of DNA Damage Response by Sphingolipid Signaling: An Interplay that Shapes Cell Fate. Marina Francis, et al. Int J Mol Sci. 2020 Jun;21(12):4481. PMC7349968, Figure 1
Pathway figure: Sphingolipid metabolic pathway
